MNXR177255: RXN-8517.c

Reaction: levopiramadiene-diol + NADP(+) + H2O = H(+) + levopimaradienol + O2 + NADPH
Mass and charge balanced.
Compounds:
- levopiramadiene-diol (MNXM12103; metacycM:CPD-8706), C20H32O2, charge 0, SMILES CC(C)C1=CC[C@H]2C(=C1)CCC1[C@](C)(C(O)O)CCC[C@@]12C
- NADP(+) (MNXM5; chebi:58349), C21H25N7O17P3, charge -3, SMILES NC(=O)C1=CC=C[N+]([C@@H]2O[C@H](COP(=O)([O-])OP(=O)([O-])OC[C@H]3O[C@@H](N4C=NC5=C4N=CN=C5N)[C@H](OP(=O)([O-])[O-])[C@@H]3O)[C@@H](O)[C@H]2O)=C1
- H2O (WATER; mnx:WATER), H2O, charge 0, SMILES [H]O[H]
- H(+) (MNXM1; mnx:PROTON), H, charge 1, SMILES [H+]
- levopimaradienol (MNXM734877; metacycM:CPD-8705), C20H32O, charge 0, SMILES CC(C)C1=CC[C@H]2C(=C1)CCC1[C@](C)(CO)CCC[C@@]12C
- O2 (MNXM735438; chebi:15379), O2, charge 0, SMILES O=O
- NADPH (MNXM738702; chebi:57783), C21H26N7O17P3, charge -4, SMILES NC(=O)C1=CN([C@@H]2O[C@H](COP(=O)([O-])OP(=O)([O-])OC[C@H]3O[C@@H](N4C=NC5=C4N=CN=C5N)[C@H](OP(=O)([O-])[O-])[C@@H]3O)[C@@H](O)[C@H]2O)C=CC1
EC numbers: 1.14.13.-

The same reaction in each source database:
- ModelSEED rxn24974 (RXN-8517.c): NADPH + O2 + H+ + levopimaradienol = H2O + NADP + levopiramadiene-diol
